Caption: Metabolic pathway of salicin.
Paper: Metabolic-Hydroxy and Carboxy Functionalization of Alkyl Moieties in Drug Molecules: Prediction of Structure Influence and Pharmacologic Activity. Babiker M. El-Haj, et al. Molecules. 2020 Apr;25(8):1937. PMC7222001, F25
Pathway figure: Metabolic pathway of salicin
